MNXR119614: reaction in the MetaNetX namespace

Reaction: CO2 (MNXM13) + a 3-oxo-3-(1H-pyrrol-2-yl)propanoyl-[PigH] (MNXM147796) + a holo-[PigJ acyl-carrier protein] (MNXM147984) = a malonyl-[PigH] (MNXM147990) + a 1H-pyrrole-2-carbonyl-[PigJ acyl-carrier protein] (MNXM148494) + H(+) (MNXM1)
Mass and charge balanced.
EC numbers: 2.3.1

The same reaction in each source database:
- MetaCyc RXN-15782: a 1H-pyrrole-2-carbonyl-[PigJ acyl-carrier protein] + a malonyl-[PigH] + H+ => a 3-oxo-3-(1H-pyrrol-2-yl)propanoyl-[PigH] + a holo-[PigJ acyl-carrier protein] + CO2
